Data on one enzyme class from the literature (BRENDA) (part 1 of 2)
Reaction: ATP + (d)CMP = ADP + (d)CDP

Li de La Sierra, I.M.; Gallay, J.; Vincent, M.; Bertrand, T.; Briozzo, P.; Barzu, O.; Gilles, A.M. Substrate-induced fit of the ATP binding site of cytidine monophosphate kinase from Escherichia coli: time-resolved fluorescence of 3'-anthraniloyl-2'-deoxy-ADP and molecular modeling (2000), Biochemistry, 39, 15870-15878.
Organisms: Escherichia coli
Substrates and products: ATP-mediated induced-fit of LID in CMPKcoli modulated by CMP leading to a closed conformation of the active site, protected from water

Bucurenci, N.; Sakamoto, H.; Briozzo, P.; Palibroda, N.; Serina, L.; Sarfati, R.S.; Labesse, G.; Briand, G.; Danchin, A.; Barzu, O.; Gilles, A.M. CMP kinase from Escherichia coli is structurally related to other nucleoside monophosphate kinases (1996), J. Biol. Chem., 271, 2856-2862.
Organisms: Escherichia coli, Escherichia coli K-12
Substrates and products: ATP + 1-beta-D-arabinofuranosylcytosine 5'-phosphate -> ADP + 1-beta-D-arabinofuranosylcytosine 5'-diphosphate [Escherichia coli K-12]; ATP + 2-thiouridine 5'-monophosphate -> ADP + 2-thiouridine 5'-diphosphate (2-thiouridine 5'-monophosphate is a poor substrate) [Escherichia coli K-12]; ATP + ara-CMP -> ADP + ara-CDP [Escherichia coli]; ATP + CMP -> ADP + CDP [Escherichia coli, Escherichia coli K-12]; ATP + dCMP -> ADP + dCDP [Escherichia coli, Escherichia coli K-12]; ATP + dGMP -> ADP + dGDP [Escherichia coli]; ATP + dUMP -> ADP + dUDP (dUMP is a poor substrate) [Escherichia coli K-12]; ATP + UMP -> ADP + UDP [Escherichia coli]; ATP + UMP -> ADP + UDP (UMP is a poor substrate) [Escherichia coli K-12]; CTP + CMP -> CDP + CDP (the activity with CTP is still measurable but less than 0.05% of that with ATP) [Escherichia coli K-12]; dATP + CMP -> dADP + CDP [Escherichia coli, Escherichia coli K-12]; dCTP + CMP -> dCDP + CDP (the activity with dCTP is still measurable but less than 0.05% of that with ATP) [Escherichia coli K-12]; dUTP + CMP -> dUDP + CDP (the activity with dUTP is still measurable but less than 0.05% of that with ATP) [Escherichia coli K-12]; GTP + CMP -> GDP + CDP [Escherichia coli, Escherichia coli K-12]; ITP + CMP -> IDP + CDP (ITP is a poor substrate) [Escherichia coli K-12]; TMP, Ant-dCMP, 5-methyl-CMP, AMP, dAMP, GMP, and dGMP are no substrates [Escherichia coli K-12]; UTP + CMP -> UDP + CDP (the activity with UTP is still measurable but less than 0.05% of that with ATP) [Escherichia coli K-12]
Cofactors: ATP [Escherichia coli K-12]
Inhibitors (-): TMP, Ant-dCMP, 5-methyl-CMP, AMP, dAMP, GMP, and dGMP are no inhibitors of the enzyme [Escherichia coli K-12]
KM: 0.035 mM for CMP (reaction with ATP) [Escherichia coli]; 0.035 mM for CMP (in 50 mM Tris-HCl (pH 7.4), 50 mM KCl, 2 mM MgCl2, 1 mM phosphoenolpyruvate, 0.2 mM NADH, at 30°C) [Escherichia coli K-12]; 0.038 mM for ATP (pH 7.4, reaction with CMP) [Escherichia coli]; 0.038 mM for ATP (in 50 mM Tris-HCl (pH 7.4), 50 mM KCl, 2 mM MgCl2, 1 mM phosphoenolpyruvate, 0.2 mM NADH, at 30°C) [Escherichia coli K-12]; 0.087 mM for dATP (pH 7.4, reaction with CMP) [Escherichia coli]; 0.087 mM for dATP (in 50 mM Tris-HCl (pH 7.4), 50 mM KCl, 2 mM MgCl2, 1 mM phosphoenolpyruvate, 0.2 mM NADH, at 30°C) [Escherichia coli K-12]; 0.094 mM for dGMP (reaction with ATP) [Escherichia coli]; 0.094 mM for dCMP (in 50 mM Tris-HCl (pH 7.4), 50 mM KCl, 2 mM MgCl2, 1 mM phosphoenolpyruvate, 0.2 mM NADH, at 30°C) [Escherichia coli K-12]; 0.36 mM for araCMP (reaction with ATP) [Escherichia coli]; 0.36 mM for 1-beta-D-arabinofuranosylcytosine 5'-phosphate (in 50 mM Tris-HCl (pH 7.4), 50 mM KCl, 2 mM MgCl2, 1 mM phosphoenolpyruvate, 0.2 mM NADH, at 30°C) [Escherichia coli K-12]; 0.64 mM for GTP (reaction with CMP) [Escherichia coli]; 0.64 mM for GTP (in 50 mM Tris-HCl (pH 7.4), 50 mM KCl, 2 mM MgCl2, 1 mM phosphoenolpyruvate, 0.2 mM NADH, at 30°C) [Escherichia coli K-12]; 0.87 mM for ITP (in 50 mM Tris-HCl (pH 7.4), 50 mM KCl, 2 mM MgCl2, 1 mM phosphoenolpyruvate, 0.2 mM NADH, at 30°C) [Escherichia coli K-12]; 0.93 mM for UMP (reaction with ATP) [Escherichia coli]; 0.93 mM for UMP (in 50 mM Tris-HCl (pH 7.4), 50 mM KCl, 2 mM MgCl2, 1 mM phosphoenolpyruvate, 0.2 mM NADH, at 30°C) [Escherichia coli K-12]; 1.46 mM for dUMP (in 50 mM Tris-HCl (pH 7.4), 50 mM KCl, 2 mM MgCl2, 1 mM phosphoenolpyruvate, 0.2 mM NADH, at 30°C) [Escherichia coli K-12]
Variants: V164E (substitution of Val164 by a Glu residue apparently does not affect the catalytic properties of Escherichia coli CMP kinase) [Escherichia coli K-12]
Subunits: monomer (2 * 000, SDS-PAGE) [Escherichia coli K-12]
Molecular weight: 24620 Da (electrospray ionization mass spectrometry) [Escherichia coli K-12]
Thermal stability: 52 °C (CMP kinase is half-inactivated at 52°C) [Escherichia coli K-12]
Crystal structure: hanging drop vapor diffusion method, using 0.4 M ammonium sulfate in 50 mM Tris-HCl buffer (pH 7.4), at 20°C [Escherichia coli K-12]; hanging drop vapor diffusion technique [Escherichia coli]
Cloning: expressed in Escherichia coli BL21(DE3) cells [Escherichia coli K-12]
Purification: blue Sepharose column chromatography and Ultrogel AcA54 gel filtration [Escherichia coli K-12]

Schultz, C.P.; Ylisastigui-Pons, L.; Serina, L.; Sakamoto, H.; Mantsch, H.H.; Neuhard, J.; Barzu, O.; Gilles, A.M. Structural and catalytic properties of CMP kinase from Bacillus subtilis: a comparative analysis with the homologous enzyme from Escherichia coli (1997), Arch. Biochem. Biophys., 340, 144-153.
Organisms: Bacillus subtilis, Escherichia coli
Substrates and products: ATP + ara-CMP -> ADP + ara-CDP [Escherichia coli]; ATP + ara-CMP -> ADP + ara-CDP (ara-CMP is phosphorylated at rate which represents 14% of that with CMP) [Bacillus subtilis]; ATP + CMP -> ADP + CDP [Bacillus subtilis, Escherichia coli]; ATP + CMP -> ADP + CDP (CMP and dCMP are the best phosphate acceptors) [Bacillus subtilis]; ATP + dCMP -> ADP + dCDP [Escherichia coli]; ATP + dCMP -> ADP + dCDP (CMP and dCMP are the best phosphate acceptors) [Bacillus subtilis]; ATP + GTP -> ADP + GDP (GTP is a poor substrate with Bacillus subtilis CMP kinase) [Bacillus subtilis]; ATP + UMP -> ADP + UDP [Bacillus subtilis, Escherichia coli]; ATP + UMP -> ADP + UDP (UMP is phosphorylated at rate which represents 10% of that with CMP) [Bacillus subtilis]; dATP + CMP -> dADP + CDP [Escherichia coli]; GTP + CMP -> GDP + CDP (poor substrate) [Escherichia coli]; GTP + CMP -> GDP + CDP (ATP is equally effective as ATP) [Bacillus subtilis]
Cofactors: ATP [Bacillus subtilis]
KM: 0.035 mM for CMP (pH 7.4, 30°C) [Escherichia coli]; 0.04 mM for CMP (pH 7.4, 30°C) [Bacillus subtilis]; 0.04 mM for CMP (at 30°C in 50mM Tris-HCl (pH 7.4), 50 mM KCl, 2 mM MgCl2, 1mM phosphoenolpyruvate, 0.2 mM NADH) [Bacillus subtilis]; 0.094 mM for dCMP (pH 7.4, 30°C) [Escherichia coli]; 0.12 mM for ATP (at 30°C in 50mM Tris-HCl (pH 7.4), 50 mM KCl, 2 mM MgCl2, 1mM phosphoenolpyruvate, 0.2 mM NADH) [Bacillus subtilis]; 0.33 mM for dCMP (pH 7.4, 30°C) [Bacillus subtilis]; 0.33 mM for dCMP (at 30°C in 50mM Tris-HCl (pH 7.4), 50 mM KCl, 2 mM MgCl2, 1mM phosphoenolpyruvate, 0.2 mM NADH) [Bacillus subtilis]; 0.36 mM for araCMP (pH 7.4, 30°C) [Escherichia coli]; 0.37 mM for araCMP (pH 7.4, 30°C) [Bacillus subtilis]; 0.37 mM for ara-CMP (at 30°C in 50mM Tris-HCl (pH 7.4), 50 mM KCl, 2 mM MgCl2, 1mM phosphoenolpyruvate, 0.2 mM NADH) [Bacillus subtilis]; 0.93 mM for UMP (pH 7.4, 30°C) [Escherichia coli]; 3.6 mM for UMP (pH 7.4, 30°C) [Bacillus subtilis]; 3.6 mM for UMP (at 30°C in 50mM Tris-HCl (pH 7.4), 50 mM KCl, 2 mM MgCl2, 1mM phosphoenolpyruvate, 0.2 mM NADH) [Bacillus subtilis]
Thermal stability: 48 °C (midpoint denaturation temperature in absence of nucleotide substrates or in presence of ATP) [Escherichia coli]; 48.5-57.8 °C (the melting temperature of CMP kinae in the absence of nucleotide substrates is at 48.5°C, the melting temperature of CMP kinae in the presence of ATP is at 57.8°C, the melting temperature of CMP kinae in the presence of CMP is at 50.5°C) [Bacillus subtilis]; 49 °C (midpoint denaturation temperature in presence of CMP) [Escherichia coli]; 49 °C (midpoint denaturation temperature in absence of nucleotide substrates) [Bacillus subtilis]; 51 °C (midpoint denaturation temperature in presence of CMP) [Bacillus subtilis]; 58 °C (midpoint denaturation temperature in presence of ATP) [Bacillus subtilis]
Cloning: expressed in Escherichia coli BL21(DE3) cells [Bacillus subtilis]

Briozzo, P.; Golinelli-Pimpaneau, B.; Gilles, A.M.; Gaucher, J.F.; Burlacu-Miron, S.; Sakamoto, H.; Janin, J.; Barzu, O. Structures of Escherichia coli CMP kinase alone and in complex with CDP: a new fold of the nucleoside monophosphate binding domain and insights into cytosine nucleotide specificity (1998), Structure, 6, 1517-1527.
Organisms: Escherichia coli
Substrates and products: ATP + CMP -> ADP + CDP; ATP + dCMP -> ADP + dCDP (105% of the activity with CMP); ATP + UMP -> ADP + UDP (0.8% of the activity with CMP)
Crystal structure: enzyme in complex with CDP
Cloning: hanging-drop method in 50 mM Tris-HCl buffer, pH 7.4, 20°C, with ammonium sulfate as a precipitant

Wang, L. The role of Ureaplasma nucleoside monophosphate kinases in the synthesis of nucleoside triphosphates (2007), FEBS J., 274, 1983-1990.
Organisms: Ureaplasma parvum
Substrates and products: ATP + CMP -> ADP + CDP (cytidylate kinase, UTP, CTP and GTP also possible phosphate donors, no product with CDP as substrate); ATP + dCMP -> ADP + dCDP (cytidylate kinase)
Metals and ions: Mg2+
Molecular weight: 30000 Da (SDS-PAGE)
Cloning: overexpression in Escherichia coli
Purification: of the recombinant protein

Lee, S.; Kim, B. Recombinant Escherichia coli-catalyzed production of cytidine 5-triphosphate from cytidine 5-monophosphate (2006), J. Ind. Eng. Chem., 12, 757-761.
Organisms: Escherichia coli
Substrates and products: ATP + CMP -> ADP + CDP
Metals and ions: Mg2+
Cloning: overexpression in Escherichia coli to produce CTP
Application: biotechnology (CMP kinase and actetate kinase in a whole cell-biocatalysis to obtain CTP)

Alexandre, J.A.; Roy, B.; Topalis, D.; Pochet, S.; Perigaud, C.; Deville-Bonne, D. Enantioselectivity of human AMP, dTMP and UMP-CMP kinases (2007), Nucleic Acids Res., 35, 4895-4904.
Organisms: Escherichia coli
Substrates and products: ATP + CMP -> ADP + CDP; ATP + dCMP -> ADP + dCDP; ATP + UMP -> ADP + UDP
KM: 0.035 mM for CMP (wild type); 0.038 mM for CMP (D132S mutant); 0.055 mM for dCMP (D132H mutant); 0.08 mM for dCMP (D132N mutant); 0.09 mM for dCMP (D132S mutant); 0.094 mM for dCMP (wild type); 0.77 mM for dCMP (R110M mutant); 0.93 mM for UMP (wild type); 1 mM for CMP (R110M mutant); 1.3 mM for CMP (D132H mutant); 1.8 mM for dCMP (D132A mutant); 1.9 mM for UMP (S36A mutant); 2.5 mM for CMP (S36A mutant); 2.6 mM for CMP (D132N mutant); 2.9 mM for CMP (D132A mutant); 3.5 mM for dCMP (S36A mutant); 3.9 mM for UMP (D132H mutant); 4.5 mM for UMP (D132N mutant); 7.3 mM for dCMP (R110M mutant); 7.9 mM for UMP (D132A mutant); 8 mM for UMP (D132S mutant); 11.3 mM for UMP (R110M mutant); 20.2 mM for CMP (R110M mutant)
Variants: D132A (site directed mutagenesis); D132H (site directed mutagenesis); D132N (site directed mutagenesis); D132S (site directed mutagenesis); R110M (site directed mutagenesis); R188M (site directed mutagenesis); S36A (site directed mutagenesis)
Thermal stability: 43 °C (mutant D132A); 45 °C (mutant R110M); 47 °C (mutant D132N); 48 °C (mutant D132S, mutant D132H); 51 °C (mutant R188M); 52 °C (wild type, mutant S36A)
Crystal structure: of the R188M mutant alone or with dCMP
Cloning: overexpression in Escherichia coli
Purification: of the recombinant proteins

Ofiteru, A.; Bucurenci, N.; Alexov, E.; Bertrand, T.; Briozzo, P.; Munier-Lehmann, H.; Gilles, A.M. Structural and functional consequences of single amino acid substitutions in the pyrimidine base binding pocket of Escherichia coli CMP kinase (2007), FEBS J., 274, 3363-3373.
Organisms: Escherichia coli, Escherichia coli K-12
Natural substrates and products: ATP + CMP <=> ADP + CDP [Escherichia coli]; ATP + dCMP <=> ADP + dCDP [Escherichia coli]; bacterial CMP kinases are specific for CMP and dCMP, whereas the related eukaryotic NMP kinase phosphorylates CMP and UMP with similar efficiency. Bacterial CMP kinase has a narrower NMP-binding pocket and a hydrogen-bonding network involving the pyrimidine moiety specific for the cytosine nucleobase compared to eukaryotic UMP?CMP kinases [Escherichia coli]
Substrates and products: ATP + CMP -> ADP + CDP (the enzyme is specific for CMP) [Escherichia coli K-12]; ATP + dCMP -> ADP + dCDP (the enzyme is specific for dCMP) [Escherichia coli K-12]; ATP + UMP <=> ADP + UDP (UMP is a poor substrate) [Escherichia coli]; ATP + UMP -> ADP + UDP (UMP is a weak substrate) [Escherichia coli K-12]; four key amino acids interacting with the pyrimidine ring of CMP, Ser36, Asp132, Arg110 and Arg188, contribute to the stability, catalysis and substrate specificity of Escherichia coli CMP kinase. D132 is involved in a complicated network of interactions, the strongest being with R110, and also R110 is involved in many interactions, but mainly with D132. Substrate specificities of wild-type and mutant enzymes, overview [Escherichia coli]
Cofactors: ATP [Escherichia coli, Escherichia coli K-12]
Metals and ions: Mg2+ (required) [Escherichia coli]
KM: kinetics and substrate specificities of wild-type and mutant enzymes, overview [Escherichia coli]; 0.035 mM for CMP (wild-type enzyme) [Escherichia coli]; 0.035 mM for CMP (wild type enzyme, in 50 mM Tris-HCl (pH 7.4), 50 mM KCl, 2 mM MgCl2, 1 mM phosphoenolpyruvate, 0.2 mM NADH, at 30°C) [Escherichia coli K-12]; 0.038 mM for CMP (mutant enzyme D132S, in 50 mM Tris-HCl (pH 7.4), 50 mM KCl, 2 mM MgCl2, 1 mM phosphoenolpyruvate, 0.2 mM NADH, at 30°C) [Escherichia coli K-12]; 0.0394 mM for dCMP (wild type enzyme, in 50 mM Tris-HCl (pH 7.4), 50 mM KCl, 2 mM MgCl2, 1 mM phosphoenolpyruvate, 0.2 mM NADH, at 30°C) [Escherichia coli K-12]; 0.055 mM for dCMP (mutant enzyme D132H, in 50 mM Tris-HCl (pH 7.4), 50 mM KCl, 2 mM MgCl2, 1 mM phosphoenolpyruvate, 0.2 mM NADH, at 30°C) [Escherichia coli K-12]; 0.08 mM for dCMP (mutant enzyme D132N, in 50 mM Tris-HCl (pH 7.4), 50 mM KCl, 2 mM MgCl2, 1 mM phosphoenolpyruvate, 0.2 mM NADH, at 30°C) [Escherichia coli K-12]; 0.09 mM for dCMP (mutant enzyme D132S, in 50 mM Tris-HCl (pH 7.4), 50 mM KCl, 2 mM MgCl2, 1 mM phosphoenolpyruvate, 0.2 mM NADH, at 30°C) [Escherichia coli K-12]; 0.094 mM for dCMP (wild-type enzyme) [Escherichia coli]; 0.77 mM for dCMP (mutant enzyme R188M, in 50 mM Tris-HCl (pH 7.4), 50 mM KCl, 2 mM MgCl2, 1 mM phosphoenolpyruvate, 0.2 mM NADH, at 30°C) [Escherichia coli K-12]; 0.93 mM for UMP (wild-type enzyme) [Escherichia coli]; 0.93 mM for UMP (wild type enzyme, in 50 mM Tris-HCl (pH 7.4), 50 mM KCl, 2 mM MgCl2, 1 mM phosphoenolpyruvate, 0.2 mM NADH, at 30°C) [Escherichia coli K-12]; 1 mM for CMP (mutant enzyme R188M, in 50 mM Tris-HCl (pH 7.4), 50 mM KCl, 2 mM MgCl2, 1 mM phosphoenolpyruvate, 0.2 mM NADH, at 30°C) [Escherichia coli K-12]; 1.3 mM for CMP (mutant enzyme D132H, in 50 mM Tris-HCl (pH 7.4), 50 mM KCl, 2 mM MgCl2, 1 mM phosphoenolpyruvate, 0.2 mM NADH, at 30°C) [Escherichia coli K-12]; 1.8 mM for dCMP (mutant enzyme D132A, in 50 mM Tris-HCl (pH 7.4), 50 mM KCl, 2 mM MgCl2, 1 mM phosphoenolpyruvate, 0.2 mM NADH, at 30°C) [Escherichia coli K-12]; 1.9 mM for UMP (mutant enzyme S36A, in 50 mM Tris-HCl (pH 7.4), 50 mM KCl, 2 mM MgCl2, 1 mM phosphoenolpyruvate, 0.2 mM NADH, at 30°C) [Escherichia coli K-12]; 2.5 mM for CMP (mutant enzyme S36A, in 50 mM Tris-HCl (pH 7.4), 50 mM KCl, 2 mM MgCl2, 1 mM phosphoenolpyruvate, 0.2 mM NADH, at 30°C) [Escherichia coli K-12]; 2.6 mM for CMP (mutant enzyme D132N, in 50 mM Tris-HCl (pH 7.4), 50 mM KCl, 2 mM MgCl2, 1 mM phosphoenolpyruvate, 0.2 mM NADH, at 30°C) [Escherichia coli K-12]; 2.9 mM for CMP (mutant enzyme D132A, in 50 mM Tris-HCl (pH 7.4), 50 mM KCl, 2 mM MgCl2, 1 mM phosphoenolpyruvate, 0.2 mM NADH, at 30°C) [Escherichia coli K-12]; 3.5 mM for dCMP (mutant enzyme S36A, in 50 mM Tris-HCl (pH 7.4), 50 mM KCl, 2 mM MgCl2, 1 mM phosphoenolpyruvate, 0.2 mM NADH, at 30°C) [Escherichia coli K-12]; 3.9 mM for UMP (mutant enzyme D132H, in 50 mM Tris-HCl (pH 7.4), 50 mM KCl, 2 mM MgCl2, 1 mM phosphoenolpyruvate, 0.2 mM NADH, at 30°C) [Escherichia coli K-12]; 5.4 mM for UMP (mutant enzyme D132N, in 50 mM Tris-HCl (pH 7.4), 50 mM KCl, 2 mM MgCl2, 1 mM phosphoenolpyruvate, 0.2 mM NADH, at 30°C) [Escherichia coli K-12]; 7.3 mM for dCMP (mutant enzyme R110M, in 50 mM Tris-HCl (pH 7.4), 50 mM KCl, 2 mM MgCl2, 1 mM phosphoenolpyruvate, 0.2 mM NADH, at 30°C) [Escherichia coli K-12]; 7.9 mM for UMP (mutant enzyme D132A, in 50 mM Tris-HCl (pH 7.4), 50 mM KCl, 2 mM MgCl2, 1 mM phosphoenolpyruvate, 0.2 mM NADH, at 30°C) [Escherichia coli K-12]; 8 mM for UMP (mutant enzyme D132S, in 50 mM Tris-HCl (pH 7.4), 50 mM KCl, 2 mM MgCl2, 1 mM phosphoenolpyruvate, 0.2 mM NADH, at 30°C) [Escherichia coli K-12]; 11.3 mM for UMP (mutant enzyme R110M, in 50 mM Tris-HCl (pH 7.4), 50 mM KCl, 2 mM MgCl2, 1 mM phosphoenolpyruvate, 0.2 mM NADH, at 30°C) [Escherichia coli K-12]; 20.2 mM for CMP (mutant enzyme R110M, in 50 mM Tris-HCl (pH 7.4), 50 mM KCl, 2 mM MgCl2, 1 mM phosphoenolpyruvate, 0.2 mM NADH, at 30°C) [Escherichia coli K-12]
kcat: 0.013 s-1 for UMP (mutant enzyme D132H, in 50 mM Tris-HCl (pH 7.4), 50 mM KCl, 2 mM MgCl2, 1 mM phosphoenolpyruvate, 0.2 mM NADH, at 30°C) [Escherichia coli K-12]; 0.04 s-1 for dCMP (mutant enzyme R188M, in 50 mM Tris-HCl (pH 7.4), 50 mM KCl, 2 mM MgCl2, 1 mM phosphoenolpyruvate, 0.2 mM NADH, at 30°C) [Escherichia coli K-12]; 0.05 s-1 for dCMP (mutant enzyme R110M, in 50 mM Tris-HCl (pH 7.4), 50 mM KCl, 2 mM MgCl2, 1 mM phosphoenolpyruvate, 0.2 mM NADH, at 30°C) [Escherichia coli K-12]; 0.054 s-1 for UMP (mutant enzyme R110M, in 50 mM Tris-HCl (pH 7.4), 50 mM KCl, 2 mM MgCl2, 1 mM phosphoenolpyruvate, 0.2 mM NADH, at 30°C) [Escherichia coli K-12]; 0.06 s-1 for dCMP (mutant enzyme D132H, in 50 mM Tris-HCl (pH 7.4), 50 mM KCl, 2 mM MgCl2, 1 mM phosphoenolpyruvate, 0.2 mM NADH, at 30°C) [Escherichia coli K-12]; 0.069 s-1 for CMP (mutant enzyme D132H, in 50 mM Tris-HCl (pH 7.4), 50 mM KCl, 2 mM MgCl2, 1 mM phosphoenolpyruvate, 0.2 mM NADH, at 30°C) [Escherichia coli K-12]; 0.12 s-1 for CMP (mutant enzyme R188M, in 50 mM Tris-HCl (pH 7.4), 50 mM KCl, 2 mM MgCl2, 1 mM phosphoenolpyruvate, 0.2 mM NADH, at 30°C) [Escherichia coli K-12]; 0.15 s-1 for dCMP (mutant enzyme D132N, in 50 mM Tris-HCl (pH 7.4), 50 mM KCl, 2 mM MgCl2, 1 mM phosphoenolpyruvate, 0.2 mM NADH, at 30°C) [Escherichia coli K-12]; 0.23 s-1 for CMP (mutant enzyme R110M, in 50 mM Tris-HCl (pH 7.4), 50 mM KCl, 2 mM MgCl2, 1 mM phosphoenolpyruvate, 0.2 mM NADH, at 30°C) [Escherichia coli K-12]; 0.45 s-1 for UMP (mutant enzyme D132N, in 50 mM Tris-HCl (pH 7.4), 50 mM KCl, 2 mM MgCl2, 1 mM phosphoenolpyruvate, 0.2 mM NADH, at 30°C) [Escherichia coli K-12]; 0.57 s-1 for UMP (mutant enzyme S36A, in 50 mM Tris-HCl (pH 7.4), 50 mM KCl, 2 mM MgCl2, 1 mM phosphoenolpyruvate, 0.2 mM NADH, at 30°C) [Escherichia coli K-12]; 0.73 s-1 for dCMP (mutant enzyme D132A, in 50 mM Tris-HCl (pH 7.4), 50 mM KCl, 2 mM MgCl2, 1 mM phosphoenolpyruvate, 0.2 mM NADH, at 30°C) [Escherichia coli K-12]; 0.82 s-1 for UMP (wild-type enzyme) [Escherichia coli]; 0.82 s-1 for UMP (wild type enzyme, in 50 mM Tris-HCl (pH 7.4), 50 mM KCl, 2 mM MgCl2, 1 mM phosphoenolpyruvate, 0.2 mM NADH, at 30°C) [Escherichia coli K-12]; 1.4 s-1 for CMP (mutant enzyme D132N, in 50 mM Tris-HCl (pH 7.4), 50 mM KCl, 2 mM MgCl2, 1 mM phosphoenolpyruvate, 0.2 mM NADH, at 30°C) [Escherichia coli K-12]; 4.1 s-1 for CMP (mutant enzyme D132A, in 50 mM Tris-HCl (pH 7.4), 50 mM KCl, 2 mM MgCl2, 1 mM phosphoenolpyruvate, 0.2 mM NADH, at 30°C) [Escherichia coli K-12]; 8.3 s-1 for UMP (mutant enzyme D132S, in 50 mM Tris-HCl (pH 7.4), 50 mM KCl, 2 mM MgCl2, 1 mM phosphoenolpyruvate, 0.2 mM NADH, at 30°C) [Escherichia coli K-12]; 9.9 s-1 for UMP (mutant enzyme D132A, in 50 mM Tris-HCl (pH 7.4), 50 mM KCl, 2 mM MgCl2, 1 mM phosphoenolpyruvate, 0.2 mM NADH, at 30°C) [Escherichia coli K-12]; 14.5 s-1 for dCMP (mutant enzyme S36A, in 50 mM Tris-HCl (pH 7.4), 50 mM KCl, 2 mM MgCl2, 1 mM phosphoenolpyruvate, 0.2 mM NADH, at 30°C) [Escherichia coli K-12]; 21.1 s-1 for dCMP (mutant enzyme D132S, in 50 mM Tris-HCl (pH 7.4), 50 mM KCl, 2 mM MgCl2, 1 mM phosphoenolpyruvate, 0.2 mM NADH, at 30°C) [Escherichia coli K-12]; 22.4 s-1 for CMP (mutant enzyme D132S, in 50 mM Tris-HCl (pH 7.4), 50 mM KCl, 2 mM MgCl2, 1 mM phosphoenolpyruvate, 0.2 mM NADH, at 30°C) [Escherichia coli K-12]; 63 s-1 for CMP (mutant enzyme S36A, in 50 mM Tris-HCl (pH 7.4), 50 mM KCl, 2 mM MgCl2, 1 mM phosphoenolpyruvate, 0.2 mM NADH, at 30°C) [Escherichia coli K-12]; 103 s-1 for CMP (wild-type enzyme) [Escherichia coli]; 103 s-1 for CMP (wild type enzyme, in 50 mM Tris-HCl (pH 7.4), 50 mM KCl, 2 mM MgCl2, 1 mM phosphoenolpyruvate, 0.2 mM NADH, at 30°C) [Escherichia coli K-12]; 108 s-1 for dCMP (wild-type enzyme) [Escherichia coli]; 108 s-1 for dCMP (wild type enzyme, in 50 mM Tris-HCl (pH 7.4), 50 mM KCl, 2 mM MgCl2, 1 mM phosphoenolpyruvate, 0.2 mM NADH, at 30°C) [Escherichia coli K-12]
kcat/KM: 0.0033 mM-1 s-1 for UMP (mutant enzyme D132H, in 50 mM Tris-HCl (pH 7.4), 50 mM KCl, 2 mM MgCl2, 1 mM phosphoenolpyruvate, 0.2 mM NADH, at 30°C) [Escherichia coli K-12]; 0.0048 mM-1 s-1 for UMP (mutant enzyme R110M, in 50 mM Tris-HCl (pH 7.4), 50 mM KCl, 2 mM MgCl2, 1 mM phosphoenolpyruvate, 0.2 mM NADH, at 30°C) [Escherichia coli K-12]; 0.0068 mM-1 s-1 for dCMP (mutant enzyme R110M, in 50 mM Tris-HCl (pH 7.4), 50 mM KCl, 2 mM MgCl2, 1 mM phosphoenolpyruvate, 0.2 mM NADH, at 30°C) [Escherichia coli K-12]; 0.0114 mM-1 s-1 for CMP (mutant enzyme R110M, in 50 mM Tris-HCl (pH 7.4), 50 mM KCl, 2 mM MgCl2, 1 mM phosphoenolpyruvate, 0.2 mM NADH, at 30°C) [Escherichia coli K-12]; 0.052 mM-1 s-1 for dCMP (mutant enzyme R188M, in 50 mM Tris-HCl (pH 7.4), 50 mM KCl, 2 mM MgCl2, 1 mM phosphoenolpyruvate, 0.2 mM NADH, at 30°C) [Escherichia coli K-12]; 0.053 mM-1 s-1 for CMP (mutant enzyme D132H, in 50 mM Tris-HCl (pH 7.4), 50 mM KCl, 2 mM MgCl2, 1 mM phosphoenolpyruvate, 0.2 mM NADH, at 30°C) [Escherichia coli K-12]; 0.083 mM-1 s-1 for UMP (mutant enzyme D132N, in 50 mM Tris-HCl (pH 7.4), 50 mM KCl, 2 mM MgCl2, 1 mM phosphoenolpyruvate, 0.2 mM NADH, at 30°C) [Escherichia coli K-12]; 0.12 mM-1 s-1 for CMP (mutant enzyme R188M, in 50 mM Tris-HCl (pH 7.4), 50 mM KCl, 2 mM MgCl2, 1 mM phosphoenolpyruvate, 0.2 mM NADH, at 30°C) [Escherichia coli K-12]; 0.3 mM-1 s-1 for UMP (mutant enzyme S36A, in 50 mM Tris-HCl (pH 7.4), 50 mM KCl, 2 mM MgCl2, 1 mM phosphoenolpyruvate, 0.2 mM NADH, at 30°C) [Escherichia coli K-12]; 0.4 mM-1 s-1 for dCMP (mutant enzyme D132A, in 50 mM Tris-HCl (pH 7.4), 50 mM KCl, 2 mM MgCl2, 1 mM phosphoenolpyruvate, 0.2 mM NADH, at 30°C) [Escherichia coli K-12]; 0.54 mM-1 s-1 for CMP (mutant enzyme D132N, in 50 mM Tris-HCl (pH 7.4), 50 mM KCl, 2 mM MgCl2, 1 mM phosphoenolpyruvate, 0.2 mM NADH, at 30°C) [Escherichia coli K-12]; 0.88 mM-1 s-1 for UMP (wild type enzyme, in 50 mM Tris-HCl (pH 7.4), 50 mM KCl, 2 mM MgCl2, 1 mM phosphoenolpyruvate, 0.2 mM NADH, at 30°C) [Escherichia coli K-12]; 1.04 mM-1 s-1 for UMP (mutant enzyme D132S, in 50 mM Tris-HCl (pH 7.4), 50 mM KCl, 2 mM MgCl2, 1 mM phosphoenolpyruvate, 0.2 mM NADH, at 30°C) [Escherichia coli K-12]; 1.1 mM-1 s-1 for dCMP (mutant enzyme D132H, in 50 mM Tris-HCl (pH 7.4), 50 mM KCl, 2 mM MgCl2, 1 mM phosphoenolpyruvate, 0.2 mM NADH, at 30°C) [Escherichia coli K-12]; 1.25 mM-1 s-1 for UMP (mutant enzyme D132A, in 50 mM Tris-HCl (pH 7.4), 50 mM KCl, 2 mM MgCl2, 1 mM phosphoenolpyruvate, 0.2 mM NADH, at 30°C) [Escherichia coli K-12]; 1.41 mM-1 s-1 for CMP (mutant enzyme D132A, in 50 mM Tris-HCl (pH 7.4), 50 mM KCl, 2 mM MgCl2, 1 mM phosphoenolpyruvate, 0.2 mM NADH, at 30°C) [Escherichia coli K-12]; 1.88 mM-1 s-1 for dCMP (mutant enzyme D132N, in 50 mM Tris-HCl (pH 7.4), 50 mM KCl, 2 mM MgCl2, 1 mM phosphoenolpyruvate, 0.2 mM NADH, at 30°C) [Escherichia coli K-12]; 4.1 mM-1 s-1 for dCMP (mutant enzyme S36A, in 50 mM Tris-HCl (pH 7.4), 50 mM KCl, 2 mM MgCl2, 1 mM phosphoenolpyruvate, 0.2 mM NADH, at 30°C) [Escherichia coli K-12]; 25.2 mM-1 s-1 for CMP (mutant enzyme S36A, in 50 mM Tris-HCl (pH 7.4), 50 mM KCl, 2 mM MgCl2, 1 mM phosphoenolpyruvate, 0.2 mM NADH, at 30°C) [Escherichia coli K-12]; 230 mM-1 s-1 for dCMP (mutant enzyme D132S, in 50 mM Tris-HCl (pH 7.4), 50 mM KCl, 2 mM MgCl2, 1 mM phosphoenolpyruvate, 0.2 mM NADH, at 30°C) [Escherichia coli K-12]; 589 mM-1 s-1 for CMP (mutant enzyme D132S, in 50 mM Tris-HCl (pH 7.4), 50 mM KCl, 2 mM MgCl2, 1 mM phosphoenolpyruvate, 0.2 mM NADH, at 30°C) [Escherichia coli K-12]; 1150 mM-1 s-1 for dCMP (wild type enzyme, in 50 mM Tris-HCl (pH 7.4), 50 mM KCl, 2 mM MgCl2, 1 mM phosphoenolpyruvate, 0.2 mM NADH, at 30°C) [Escherichia coli K-12]; 2940 mM-1 s-1 for CMP (wild type enzyme, in 50 mM Tris-HCl (pH 7.4), 50 mM KCl, 2 mM MgCl2, 1 mM phosphoenolpyruvate, 0.2 mM NADH, at 30°C) [Escherichia coli K-12]
Variants: D132A (the substitution results in a moderate decrease in stability without significant changes in Km value for CMP and dCMP) [Escherichia coli]; D132A (the mutant shows reduced activity compared to the wild type enzyme, the mutation has the most dramatic consequences on the protein stability as Tm decreases by 9°C in comparison with the wild type protein, an increase in the specificity of the D132A variant for UMP over CMP and dCMP is observed) [Escherichia coli K-12]; D132H (the substitution results in a moderate decrease in stability without significant changes in Km value for CMP and dCMP, the D132H variant does not introduce charge reversal, because His is calculated to be deprotonated) [Escherichia coli]; D132H (the mutant shows reduced activity compared to the wild type enzyme) [Escherichia coli K-12]; D132N (the substitution results in a moderate decrease in stability without significant changes in Km value for CMP and dCMP) [Escherichia coli]; D132N (the mutant shows reduced activity compared to the wild type enzyme) [Escherichia coli K-12]; D132S (the substitution results in a moderate decrease in stability without significant changes in Km value for CMP and dCMP) [Escherichia coli, Escherichia coli K-12]; R110M (the side chains of Arg110 cannot establish hydrogen bonds with UMP, and its substitution by hydrophobic amino acids simultaneously affects the Km of CMP/dCMP and the kcat value) [Escherichia coli]; R110M (the mutant shows reduced activity compared to the wild type enzyme) [Escherichia coli K-12]; R188M (replacement of Arg188 with Met does not affect enzyme stability but dramatically decreases the kcat/Km ratio compared to the wild-type enzyme) [Escherichia coli]; R188M (the mutation does not affect enzyme stability but dramatically decreases the kcat_Km ratio compared with wild type enzyme, the mutant has no activity towards UMP) [Escherichia coli K-12]; S36A (the side chains of Arg110 cannot establish hydrogen bonds with UMP, and its substitution by hydrophobic amino acids simultaneously affects the Km of CMP/dCMP and the kcat value) [Escherichia coli]; S36A (the S36A substitution mainly changes the Km value for the two natural substrates, which increases by a factor of 70 (CMP) and 37 (dCMP) compared with the parent molecule and decreases kcat of 1.6fold (CMP) and 7.4fold (dCMP) with respect to the wild type enzyme) [Escherichia coli K-12]
Molecular weight: 24700 Da (calculated from amino acid sequence) [Escherichia coli K-12]
Thermal stability: thermal stability of CMP kinase genetic variants, overview [Escherichia coli]
Stability: four key amino acids interacting with the pyrimidine ring of CMP, Ser36, Asp132, Arg110 and Arg188, contribute to the stability, catalysis and substrate specificity of Escherichia coli CMP kinase [Escherichia coli]
Crystal structure: mutant enzyme R188M is crystallized either alone or in complex with dCMP, hanging drop vapor diffusion method, using ammonium sulfate as a precipitant (1.3 M in the case of enzyme alone, and 1.7 M for the R188M-dCMP complex) [Escherichia coli K-12]; purified recombinant mutant R188M free or in complex with CMP, X-ray diffraction structure determination and analysis at 1.9 A and 2.8 A resolution, respectively [Escherichia coli]
Cloning: expressed in Escherichia coli BL21(DE3) cells [Escherichia coli K-12]; expression of wild-type and mutant enzymes [Escherichia coli]

Caceres, R.A.; Macedo Timmers, L.F.; Vivan, A.L.; Schneider, C.Z.; Basso, L.A.; De Azevedo, W.F.; Santos, D.S. Molecular modeling and dynamics studies of cytidylate kinase from Mycobacterium tuberculosis H37Rv (2008), J. Mol. Model., 14, 427-434.
Organisms: Mycobacterium tuberculosis, Mycobacterium tuberculosis H37Rv
Natural substrates and products: ATP + CMP -> ADP + CDP [Mycobacterium tuberculosis, Mycobacterium tuberculosis H37Rv]
Substrates and products: ATP + dCMP -> ADP + dCDP [Mycobacterium tuberculosis]; modelling of CMPK in apo form and in complex with cytidine 5'-monophosphate, structure analysis, overview [Mycobacterium tuberculosis, Mycobacterium tuberculosis H37Rv]
Cofactors: ATP [Mycobacterium tuberculosis]
Metals and ions: Mg2+ [Mycobacterium tuberculosis]
Subunits: enzyme structure modelling with or without bound substrate, molecular dynamics simulations, comparative analysis, overview [Mycobacterium tuberculosis]
Cloning: expressed in Escherichia coli BL21(DE3) cells [Mycobacterium tuberculosis]

Enzyme: EC 2.7.4.25: (d)CMP kinase.
Class: Transferases > Transferring phosphorus-containing groups > Phosphotransferases with a phosphate group as acceptor
Synonyms: ATP:CMP phosphotransferase, bacterial cytidylate kinase, CMK, CMP kinase, CMPK, cytidine 5’-monophosphate kinase, cytidine monophosphate kinase, cytidylate kinase, dCMP kinase, deoxycytidine monophosphate kinase, deoxycytidine monophosphokinase, deoxycytidylate kinase, More, P25 protein, prokaryotic cytidylate kinase, SP1603, UCK, UMP-CMP kinase
KEGG pathways: Purine metabolism; Pyrimidine metabolism
MetaCyc pathways: CMP phosphorylation; UTP and CTP de novo biosynthesis; purine deoxyribonucleosides salvage; pyrimidine deoxyribonucleotide phosphorylation
BRENDA pathways: pyrimidine metabolism
Li de La Sierra 2000, Protein: cmk (P0A6I0)
Bucurenci 1996, Protein: cmk (P0A6I0) (strain NM554) [Escherichia coli K-12]
Bucurenci 1996, Names used: CMP kinase [Escherichia coli K-12]
Schultz 1997, Names used: CMP kinase [Bacillus subtilis]; deoxycytidine monophosphate kinase [Bacillus subtilis]
Wang 2007, Names used: cytidylate kinase; UCK; UMP-CMP kinase
Lee 2006, Protein: cmk (P0A6I0)
Lee 2006, Names used: CMP kinase
Alexandre 2007, Protein: cmk (P0A6I0)
Alexandre 2007, Names used: CMP kinase; cytidylate kinase; UMP-CMP kinase
Ofiteru 2007, Protein: cmk (P0A6I0) [Escherichia coli]; cmk (P0A6I0) (strain CJ236) [Escherichia coli K-12]
Ofiteru 2007, Names used: CMP kinase [Escherichia coli, Escherichia coli K-12]
Caceres 2008, Protein: cmk (P9WPA9) (strain H37Rv) [Mycobacterium tuberculosis]; cmk (P9WPA9) [Mycobacterium tuberculosis H37Rv]
Caceres 2008, Names used: bacterial cytidylate kinase [Mycobacterium tuberculosis]; CMP kinase [Mycobacterium tuberculosis]; CMPK [Mycobacterium tuberculosis]; cytidine monophosphate kinase [Mycobacterium tuberculosis]; cytidylate kinase [Mycobacterium tuberculosis]; CMP kinases belong to the nucleoside monophosphate kinase, NMK, family, key enzymes in the metabolism of nucleotides [Mycobacterium tuberculosis]